A glycan

## Properties
Mass: 324.3 (Man-ol)
Composition: (Glc)2 (Man-ol)1

This glycan is (Glc)2 (Man-ol)1.
KEGG glycan G09351

## Cross-references
CCSD
:
19046
